fndc3a (ZFIN:ZDB-GENE-030131-7015)
Organism: Danio rerio
Type: Gene Ontology causal activity model

Annotated activities:
- fndc3a acts causally upstream of or within medial fin development [mutant phenotype: PMID 31527654]